# WELLMER_CPPEL_AP2_OLIGONUCLEOTIDE_UP

Organism: Arabidopsis thaliana
Source: PlantGSEA

Up-regulated carpel-expressed genes that were used to enhance the prediction of carpel-specific transcripts by ap2 in the predictions of array elements of the oligonucleotide array representing floral organ-expressed transcripts are summarized. (Table S12 PubmedID:15100403)

We have compared the gene expression profiles of inflorescences of the floral homeotic mutants apetala1, apetala2, apetala3, pistillata, and agamous with that of wild-type plants using a flower-specific cDNA microarray and a whole genome oligonucleotide array. By combining the Data sets from the individual mutant/wild type comparisons, we were able to identify a large number of genes that are, within flowers, predicted to be specifically or at least predominantly expressed in one type of floral organ. We have analyzed the expression patterns of several of these genes by in situ hybridization and found that they match the predictions that were made based on the microarray experiments. Moreover, genes with known floral organ¨Cspecific expression patterns were correctly assigned by our analysis. The vast majority of the identified transcripts are found in stamens or carpels, whereas few genes are predicted to be expressed specifically or predominantly in sepals or petals. These findings indicate that spatially limited expression of a large number of genes is part of flower development and that its extent differs significantly between the reproductive organs and the organs of the perianth.

Genes (288):
4CL5 5PTASE11 AAE5 ABCA1 ABCA10 ABCB12 ABCC9 ABCG1 ADS1 AG AGO5 AHA10 AKR4C8 ALC ARL ARPN AT1G05450 AT1G09510 AT1G11540 AT1G12890 AT1G14460 AT1G17030 AT1G20680 AT1G28710 AT1G30795
AT1G44970 AT1G47480 AT1G52660 AT1G56710 AT1G63210 AT1G64340 AT1G68620 AT1G70680 AT1G71691 AT1G72110 AT1G72200 AT1G72290 AT1G73480 AT1G75050 AT1G75890 AT1G78780 AT2G02490 AT2G03980 AT2G06090 AT2G14900 AT2G17000 AT2G20070 AT2G21655 AT2G23790 AT2G24620
AT2G26440 AT2G29995 AT2G30090 AT2G32190 AT2G32210 AT2G33850 AT2G34010 AT2G35250 AT2G35310 AT2G36950 AT2G41800 AT2G42930 AT2G46150 AT2G47550 AT3G03670 AT3G04540 AT3G05460 AT3G09950 AT3G10720 AT3G10780 AT3G11600 AT3G11990 AT3G12000 AT3G14520 AT3G16650
AT3G17080 AT3G17150 AT3G17225 AT3G22240 AT3G27330 AT3G43960 AT3G46080 AT3G46770 AT3G48180 AT3G49270 AT3G49770 AT3G50940 AT3G53040 AT3G55640 AT3G56350 AT3G56610 AT3G59850 AT3G61840 AT3G61930 AT4G00910 AT4G00920 AT4G11290 AT4G12870 AT4G12890 AT4G13261
AT4G14930 AT4G15160 AT4G15610 AT4G17505 AT4G18540 AT4G18580 AT4G21630 AT4G22470 AT4G22490 AT4G26280 AT4G35370 AT4G35720 AT4G36430 AT4G37250 AT5G02540 AT5G07740 AT5G09490 AT5G11360 AT5G11400 AT5G12060 AT5G17820 AT5G18090 AT5G18130 AT5G22460 AT5G22960
AT5G22970 AT5G25970 AT5G26220 AT5G36130 AT5G38900 AT5G39090 AT5G42280 AT5G43230 AT5G43690 AT5G44630 AT5G44690 AT5G47150 AT5G47590 AT5G47740 AT5G49180 AT5G51500 AT5G53110 AT5G53320 AT5G53710 AT5G53720 AT5G54850 AT5G57500 AT5G58400 AT5G58660 AT5G60140
AT5G60380 AT5G60610 AT5G62150 AT5G62970 AT5G63130 AT5G64870 AT5G65300 AT5G67340 ATHSRP54A AXR3 BEE3 BETAG4 BGLU17 BGLU29 BRL3 BXL3 CAX3 CAX7 CES CESA10 CGA1 ChiC CHR34 cPT5 cPT6
CRC CXE12 CYP707A1 CYP709B1 CYP81F3 CYP86C1 CYP96A2 DELTA-VPE DIN9 DIR6 DOF4.7 DREB19 DREB2A DUR EC1.1 EMS1 ENODL12 ERD10 FAF1 FAR7 GA20OX2 GA2OX6 GAD4 GH9B14 GH9B17
GLIP7 GRI GRP5 GulLO4 IAA1 IQD16 IRT1 KCS1 KCS16 LAC8 LCR26 LOG8 LOX1 LTP2 MBP2 MCM6 MEB1 MEE26 MEE3 MIOX2 MPL1 MSL4 MSS1 MYB107 MYB7
NAC016 NAC084 NET2D NUC-L2 OFP4 OPT5 ORP2A ORP4C P1R1 PA2 PAP22 PLP4 PMT6 PPCK2 PRN PUM12 PUP2 PUP4 RD20 REM22 RHL41 RLP46 ROT3 SAG13 SAUR15
SAUR9 SBT5.4 scpl41 SCPL43 SCPL9 SHP1 SHP2 SKS2 SLAH1 SNX2b STK STP12 SUP SUS1 SVL3 TI1 TIM17-1 TOC75-I TRE1 TT12 TT16 UBC31 UGT73B1 UGT84A3 UNE9
UTR2 WIN1 WR3 WRKY25 WRKY28 WSD1 XTH11 XTH15 XTH18 XTH33 XYL4 ZAT6 ZFP11

Authors: Liming Lai and Xijin Ge
Collection: Literature
